Organism: Pyrobaculum islandicum (strain DSM 4184 / JCM 9189 / GEO3)

Sub-pathway: beta-alanine from L-aspartate
Step 1 of 1: Aspartate 1-decarboxylase, gene panD (Pisl_1381), UniProt A1RUA9, EC 4.1.1.11
  L-aspartate + H(+) = beta-alanine + CO2 [RHEA:19497]
  Cofactors: pyruvate
  Location: Cytoplasm
  Function: Catalyzes the pyruvoyl-dependent decarboxylation of aspartate to produce beta-alanine.
  Evidence for the pathway: by sequence model

Pathway: (R)-pantothenate biosynthesis (cofactor biosynthesis) in Pyrobaculum islandicum (strain DSM 4184 / JCM 9189 / GEO3).
